Drug: Levdobutamine lactobionate (USAN)
KEGG drug D04708

[Properties]
Formula: C12H22O12. C18H23NO3
Exact mass: 659.2789
Mol weight: 659.67

[Efficacy]
Cardiotonic, beta1-Adrenergic receptor agonist

[Targets]
ADRB1

[Pathways of the targets]
Calcium signaling pathway (hsa04020)
Neuroactive ligand-receptor interaction (hsa04080)
Adrenergic signaling in cardiomyocytes (hsa04261)

[Class]
Cardiovascular agent
DG01703  Cardiotonic
DG01699  Catecholamine cardiotonic
DG01456  Adrenergic receptor agonist
DG01455  beta-Adrenergic receptor agonist
DG01451  beta1-Adrenergic receptor agonist
DG01951  Catecholamine adrenergic receptor agonist

[Classification]
Drug groups > Cardiovascular agent > DG01703  Cardiotonic > DG01699  Catecholamine cardiotonic
Drug groups > Cardiovascular agent > DG01456  Adrenergic receptor agonist > DG01455  beta-Adrenergic receptor agonist > DG01451  beta1-Adrenergic receptor agonist
Drug groups > Cardiovascular agent > DG01951  Catecholamine adrenergic receptor agonist
Target-based classification of drugs > G Protein-coupled receptors > Rhodopsin family > Adrenaline > ADRB1

[Comment]
Catecholamine derivative

[Cross-references]
CAS: 129388-07-4
PubChem: 47206536
LigandBox: D04708
